geraniol
Uraba lugens, Comparative Toxicogenomics Database, MeSH C007836

Effects on cell and tissue processes:
- [geraniol analog results in increased sensory perception of chemical stimulus] which results in increased positive regulation of neuronal action potential, in Sensilla, Olfactory Receptor Neurons (PMID 25937382)
- geraniol analog results in increased sensory perception of chemical stimulus, in Sensilla, Olfactory Receptor Neurons (PMID 25937382)
